Candidate Homo sapiens genes, from OCR of the figure and alias matching: NFKB1, CD8B, TNFRSF18, CD8A, JUN, MAP2K7, MAPK9

Caption: nTregs obtained from WT (CD8+) donors when transferred into sensitized and challenged WT recipients suppress the development of lung allergic responses. Interactions between CD8 and MHC I are essential. In the absence of CD8 (CD8-deficient mice), nTregs from these mice when transferred into sensitized and challenged WT recipients, enhance development of lung allergic responses. Enhancement is triggered by transcriptional reprogramming of the nTregs, mediated through ligation of GITR and activation of the GITRL-GITR-JNK pathway. In CD8+/+ mice signaling through CD8-MHC I dominates and is associated with the maintenance of the regulatory phenotype and suppressive activities of nTregs even in face of GITR ligation.
Paper: Spectrum of T Lymphocyte Activities Regulating Allergic Lung Inflammation. Erwin W. Gelfand, et al. Immunol Rev. ;278(1):63-86. PMC5501488, F2
Pathway figure: Spectrum of T Lymphocyte Activities Regulating Allergic Lung Inflammation
